Text mining of the figure suggests these Homo sapiens genes: NODAL, SMAD2, GSC, MIXL1, FOXH1, TRIM33, SMAD3, SMAD4, LATS1, LATS2

Caption: a. Certain gene responses, including the induction of LDTF-encoding genes by Nodal-driven SMAD2/3:SMAD4 in ES cells, require the participation of TRIM33. Through its PHD and Bromo domains, TRIM33 binds to histone H3 N-terminal tails that have repressive chromatin marks (H3K4me0, H3K9me3 and H3K18ac), displacing heterochromatin protein 1 (HP1) from these sites. Nodal-activated SMAD2/3 binds to TRIM33, an interaction that allows the recruitment of SMAD2/3:SMAD4 complexes by FOXH1 to induce gene expression and drive mesendodermal differentiation. TRIM33 can also act as a SMAD4 ubiquitin ligase to limit SMAD transcriptional action (not shown).b. Interactions of Nodal-activated SMAD2/3:SMAD4 with LDTFs and SDTFs on a target gene. In addition to SMAD2/3:SMAD4 recruitment by FOXH1 to the Gsc promoter, the activation of this gene requires WNT signals. A WNT-driven β-catenin:TCF3 complex and a Nodal-driven SMAD2/3:SMAD4 cooperate in binding to a distal enhancer required for activation of Gsc transcription. The WNT input is delivered by WNT3, whose expression is induced by p53 and its family members p63 and p73. The p53 family, WNT and Nodal are all essential for gastrulation, providing evidence for their involvement in SMAD-driven mesendodermal specification.c. Representation of YAP-mediated eviction of Nodal-activated SMADs from the nucleus. When YAP is phosphorylated by LATS1/2kinases in response to Hippo pathway activation. The phosphorylation sites act as binding site for 14-3-3 proteins, which drag SMADs into the nucleus and prevents TGF-β signaling.
Paper: Contextual Determinants of TGF-β Action in Development, Immunity and Cancer. Charles J. David, et al. Nat Rev Mol Cell Biol. ;19(7):419-435. PMC7457231, F3
Pathway figure: SMAD cooperation with different DNA binding partners
